Curated chemical-gene interactions, Comparative Toxicogenomics Database
Organism: Bos taurus

The compound binds to protein:
- AR (PMID 10435283)

Interactions in context:
- the compound inhibits the reaction [Dihydrotestosterone binds to AR protein] (PMID 10435283)

Compound: 3,4-dichloroacetanilide (MeSH C120976)
